MNXR195048: long-chain acyl-[acyl-carrier-protein] reductase

Reaction: (9Z)-octadecenoyl-CoA + H(+) + NADPH = NADP(+) + CoA + cis-9-octadecenal
Mass and charge balanced.
Compounds:
- (9Z)-octadecenoyl-CoA (MNXM1364155; chebi:57387), C39H64N7O17P3S, charge -4, SMILES CCCCCCCC/C=C\CCCCCCCC(=O)SCCNC(=O)CCNC(=O)[C@H](O)C(C)(C)COP(=O)([O-])OP(=O)([O-])OC[C@H]1O[C@@H](N2C=NC3=C2N=CN=C3N)[C@H](O)[C@@H]1OP(=O)([O-])[O-]
- H(+) (MNXM1; mnx:PROTON), H, charge 1, SMILES [H+]
- NADPH (MNXM738702; chebi:57783), C21H26N7O17P3, charge -4, SMILES NC(=O)C1=CN([C@@H]2O[C@H](COP(=O)([O-])OP(=O)([O-])OC[C@H]3O[C@@H](N4C=NC5=C4N=CN=C5N)[C@H](OP(=O)([O-])[O-])[C@@H]3O)[C@@H](O)[C@H]2O)C=CC1
- NADP(+) (MNXM5; chebi:58349), C21H25N7O17P3, charge -3, SMILES NC(=O)C1=CC=C[N+]([C@@H]2O[C@H](COP(=O)([O-])OP(=O)([O-])OC[C@H]3O[C@@H](N4C=NC5=C4N=CN=C5N)[C@H](OP(=O)([O-])[O-])[C@@H]3O)[C@@H](O)[C@H]2O)=C1
- CoA (MNXM727276; chebi:57287), C21H32N7O16P3S, charge -4, SMILES CC(C)(COP(=O)([O-])OP(=O)([O-])OC[C@H]1O[C@@H](N2C=NC3=C2N=CN=C3N)[C@H](O)[C@@H]1OP(=O)([O-])[O-])[C@@H](O)C(=O)NCCC(=O)NCCS
- cis-9-octadecenal (MNXM737572; metacycM:CPD-12667), C18H34O, charge 0, SMILES CCCCCCCC/C=C\CCCCCCCC=O
EC numbers: 1.2.1.80 (long-chain acyl-[acyl-carrier-protein] reductase)

The same reaction in each source database:
- SABIO-RK 15642: H+ + NADPH + Oleoyl-CoA = NADP+ + Coenzyme A + cis-9-Octadecenal
